Organism: Saccharomyces cerevisiae S288C
Source: Saccharomyces Genome Database

Activated targets (2):
- RPO21 (YDL140C), DNA-directed RNA polymerase II core subunit RPO21: co-immunoprecipitation, cellular response to heat; cellular response to heat; co-immunoprecipitation; Western blot
- HOG1 (YLR113W), mitogen-activated protein kinase HOG1: green fluorescent protein immunolocalization, cellular response to heat; Western blot, cellular response to heat

Repressed targets (2):
- SIR3 (YLR442C), chromatin-silencing protein SIR3: Western blot
- AVO2 (YMR068W), Avo2p: Western blot

Targets with no stated sign (1):
- TSC11 (YER093C), TORC2 complex subunit TSC11

Regulator: SLT2
Regulator gene: YHR030C, mitogen-activated serine/threonine-protein kinase SLT2
